L-isoleucine biosynthesis in Methanocaldococcus jannaschii (strain ATCC 43067 / DSM 2661 / JAL-1 / JCM 10045 / NBRC 100440) (Methanococcus jannaschii)

Class: Amino-acid biosynthesis

Sub-pathway: 2-oxobutanoate from pyruvate
Step 1 of 3: (R)-citramalate synthase CimA, gene cimA (MJ1392), UniProt Q58787, EC 2.3.3.21
  pyruvate + acetyl-CoA + H2O = (3R)-citramalate + CoA + H(+) [RHEA:19045] PMID:9864346
  Evidence for the pathway: experimental (PMID:9864346)
Step 2 of 3: Isopropylmalate/citramalate isomerase large subunit, gene leuC (MJ0499), UniProt P81291, EC 4.2.1.33, 4.2.1.35, 4.2.1.31
  (2R,3S)-3-isopropylmalate = (2S)-2-isopropylmalate [RHEA:32287] PMID:17449626
  (3R)-citramalate = 2-methylmaleate + H2O [RHEA:22332] PMID:17449626
  2-methylmaleate + H2O = (2R,3S)-3-methylmalate [RHEA:42424] PMID:17449626
  (R)-malate = maleate + H2O [RHEA:23692] PMID:17449626
  Cofactors: [4Fe-4S] cluster
Step 2 of 3: Isopropylmalate/citramalate isomerase small subunit, gene leuD (MJ1277), UniProt Q58673, EC 4.2.1.33, 4.2.1.35, 4.2.1.31
  (2R,3S)-3-isopropylmalate = (2S)-2-isopropylmalate [RHEA:32287] PMID:17449626
  (3R)-citramalate = 2-methylmaleate + H2O [RHEA:22332] PMID:17449626
  2-methylmaleate + H2O = (2R,3S)-3-methylmalate [RHEA:42424] PMID:17449626
  (R)-malate = maleate + H2O [RHEA:23692] PMID:17449626
  Function: Enzyme with broad specificity that catalyzes reversible hydroxyacid isomerizations via dehydration/hydration reactions. Catalyzes the isomerization between 2-isopropylmalate and 3-isopropylmalate, via the formation of 2-isopropylmaleate, a step involved in leucine biosynthesis. Catalyzes the isomerization between 2-methylmalate and 3-methylmalate, via the formation of 2-methylmaleate (citraconate), a step involved in isoleucine biosynthesis. Also displays malease activity, i.e. catalyzes the hydration of maleate to form (R)-malate.
Step 3 of 3: 3-isopropylmalate/3-methylmalate dehydrogenase, gene leuB (MJ0720), UniProt Q58130, EC 1.1.1.85, 1.1.1.n5, 1.1.1.83
  (2R,3S)-3-isopropylmalate + NAD(+) = 4-methyl-2-oxopentanoate + CO2 + NADH [RHEA:32271] PMID:17449626
  (2R,3S)-3-methylmalate + NAD(+) = 2-oxobutanoate + CO2 + NADH [RHEA:32715] PMID:17449626
  (R)-malate + NAD(+) = pyruvate + CO2 + NADH [RHEA:18365] PMID:17449626
  Cofactors: Mg(2+), Mn(2+)
  Location: Cytoplasm
  Function: Catalyzes the oxidation of 3-carboxy-2-hydroxy-4-methylpentanoate (3-isopropylmalate) to 3-carboxy-4-methyl-2-oxopentanoate, which decarboxylates to 4-methyl-2-oxopentanoate (2-oxoisocaproate). Also catalyzes the oxidative decarboxylation of 3-methylmalate to 2-oxobutyrate, and that of D-malate to pyruvate. Cannot use NADP(+) instead of NAD(+). Cannot catalyze the oxidation of L-malate, L-tartrate, D-tartrate, DL-isocitrate, or DL-lactate.

Sub-pathway: L-isoleucine from 2-oxobutanoate
Step 1 of 4: Probable acetolactate synthase large subunit, gene ilvB (MJ0277), UniProt Q57725, EC 2.2.1.6
  2 pyruvate + H(+) = (2S)-2-acetolactate + CO2 [RHEA:25249]
  Cofactors: Mg(2+), thiamine diphosphate
Step 1 of 4: Probable acetolactate synthase small subunit, gene ilvH (MJ0161), UniProt Q57625, EC 2.2.1.6
  2 pyruvate + H(+) = (2S)-2-acetolactate + CO2 [RHEA:25249]
Step 2 of 4: Ketol-acid reductoisomerase (NADP(+)), gene ilvC (MJ1543), UniProt Q58938, EC 1.1.1.86
  (2R)-2,3-dihydroxy-3-methylbutanoate + NADP(+) = (2S)-2-acetolactate + NADPH + H(+) [RHEA:22068]
  (2R,3R)-2,3-dihydroxy-3-methylpentanoate + NADP(+) = (S)-2-ethyl-2-hydroxy-3-oxobutanoate + NADPH + H(+) [RHEA:13493]
  Cofactors: Mg(2+)
  Function: Involved in the biosynthesis of branched-chain amino acids (BCAA). Catalyzes an alkyl-migration followed by a ketol-acid reduction of (S)-2-acetolactate (S2AL) to yield (R)-2,3-dihydroxy-isovalerate. In the isomerase reaction, S2AL is rearranged via a Mg-dependent methyl migration to produce 3-hydroxy-3-methyl-2-ketobutyrate (HMKB). In the reductase reaction, this 2-ketoacid undergoes a metal-dependent reduction by NADPH to yield (R)-2,3-dihydroxy-isovalerate.
  Evidence for the pathway: by sequence model
Step 3 of 4: Dihydroxy-acid dehydratase, gene ilvD (MJ1276), UniProt Q58672, EC 4.2.1.9
  (2R)-2,3-dihydroxy-3-methylbutanoate => 3-methyl-2-oxobutanoate + H2O [RHEA:24809]
  (2R,3R)-2,3-dihydroxy-3-methylpentanoate => (S)-3-methyl-2-oxopentanoate + H2O [RHEA:27694]
  Cofactors: [2Fe-2S] cluster, Mg(2+)
  Evidence for the pathway: by sequence model
Step 4 of 4: Putative branched-chain-amino-acid aminotransferase, gene ilvE (MJ1008), UniProt Q58414, EC 2.6.1.42
  L-leucine + 2-oxoglutarate = 4-methyl-2-oxopentanoate + L-glutamate [RHEA:18321]
  L-isoleucine + 2-oxoglutarate = (S)-3-methyl-2-oxopentanoate + L-glutamate [RHEA:24801]
  L-valine + 2-oxoglutarate = 3-methyl-2-oxobutanoate + L-glutamate [RHEA:24813]
  Cofactors: pyridoxal 5'-phosphate
